Caption: Synthetic pathway for compounds 3–8.
Paper: Design, Synthesis, Anticancer Evaluation and Molecular Modeling of Novel Estrogen Derivatives. Abd El-Galil E. Amr, et al. Molecules. 2019 Feb;24(3):416. PMC6385123, S1
Pathway figure: Synthetic pathway for compounds 3–8
